Automatic matches of the figure's words to Homo sapiens gene names (unchecked): PDK1, PTEN, PHLPP2, PHLPP1

Caption: Regulation of Akt phosphorylation. PI 3-K activated downstream of RTKs phosphorylates PIP2 generating PIP3. PDK1 and Akt are transiently docked to the membrane by their PIP3-binding module, the PH domain, thereby exposing their catalytic domain. By this mechanism, PDK1 and Akt relocate in close proximity to one another and PDK1 phosphorylates Akt at Thr308. Phosphorylation at Ser473 is carried out by mTORC2, leading to full activation of Akt which then redistributes to discrete subcellular locations where it phosphorylates target proteins containing the RxRxxS/T motif. Dephosphorylation of PIP3 by PTEN, and direct dephosphorylation of Akt by PP2A at Thr308 and PHLPP at Ser473 all contribute to terminate Akt signaling. Abbreviations: mTORC2, mammalian target of rapamycin complex 2; PDK-1, phosphoinositide-dependent kinase 1; PH, pleckstrin homology; PHLPP, PH domain leucine-rich repeat protein phosphatase; PIP2, phosphatidylinositol 4,5-bisphosphate; PIP3, phosphatidylinositol 3,4,5- trisphosphate; PP2A, protein phosphatase 2A; PTEN, phosphatase and tensin homolog deleted on chromosome ten; RTK, receptor tyrosine kinase.
Paper: Signaling Specificity in the Akt Pathway in Biology and Disease. Alex Toker, et al. Adv Biol Regul. ;0:28-38. PMC4062840, Figure 2
Pathway figure: Regulation of Akt phosphorylation
